HSH2D: pathway-derived functional interactions
Reactome functional interaction network. Organism: Homo sapiens.

HSH2D is acted on by [expression control] IRF4, NFKB1, STAT3.